# YdcR regulon

Organism: Burkholderia xenovorans LB400
Source: RegPrecise 3
Regulator type: Transcription factor
Size: 3 genes in 2 operons
Method: comparative genomics reconstruction; positions are relative to the first gene's start codon

Regulated operons:
Operon PF11174
  Site: GACTGCTACGTTCGA-(9)-AACTGCTACTTCTTT at -103 (score 6.9)
  PF11174 (Bxe_B0923): Protein of unknown function DUF2970
Operon cysI-COG3749
  Site: ATCTGCTACCGCGAT-(9)-ATCTGCTACTTTTCA at -269 (score 7.3)
  cysI (Bxe_B0922): Sulfite reductase [NADPH] hemoprotein beta-component (EC 1.8.1.2)
  COG3749 (Bxe_B0921): Oxidoreductase probably involved in sulfite reduction

Regulator family: GntR/MocR
Regulator locus tag: Bxe_B0924
Regulog: YdcR - Burkholderia
